MNXR202654: reaction in the MetaNetX namespace

Reaction: (2S,3E)-2-hydroxyhept-3-enenitrile = (E)-hex-2-enal + hydrogen cyanide
Mass and charge balanced.
Compounds:
- (2S,3E)-2-hydroxyhept-3-enenitrile (MNXM1133021; chebi:197358), C7H11NO, charge 0, SMILES CCC/C=C/[C@H](O)C#N
- (E)-hex-2-enal (MNXM1369480; chebi:28913), C6H10O, charge 0, SMILES CCC/C=C/C=O
- hydrogen cyanide (MNXM727657; chebi:18407), CHN, charge 0, SMILES [H]C#N

The same reaction in each source database:
- Rhea 77419: (E)-hex-2-enal + hydrogen cyanide = (2S,3E)-2-hydroxyhept-3-enenitrile
